Text mining of the figure suggests these Homo sapiens genes: RAD52, OGG1, NEIL1, XPA, POLB, POLE, FEN1, LIG1

Caption: Proteins directly implicated in generating expansions in mouse models or human cells are shown as colored spheres. MMR refers to a complex consisting of the MMR proteins MutSα or MutSβ together with either MutLα or MutLγ. Red strands represent newly synthesized DNA. The repair of DNA damage within the repeat is initiated by DNA glycosylases in response to oxidized bases. This is followed by the removal of the abasic site by APE1 to generate a nick. (a) Repair of the nick may proceed via an LP BER pathway that involves Polβ, Polδ and perhaps Polε []. Strand-slippage/hairpin formation at the 3’ terminus of the nascent strand arising during strand displacement synthesis by Polδ/Polε could result in expansion if the hairpin is not removed because Polβ synthesis prevents proof-reading by Polδ/Polε []. Formation of a secondary structure on a displaced flap could also result in expansion if proper processing were blocked. A second LP BER pathway that involves Polβ but not Polδ/Polε may generate small expansions by stepwise and distributive gap-filling by Polβ and single-nucleotide gap formation by FEN1 []. Improper coordination between Polβ and FEN1 could lead to a small amount of strand displacement with the formation of a small hairpin in the displaced flap. FEN1 “alternate cleavage” of a short 5’ flap at the base of the hairpin could produce a ligatable nick that after ligation results in incorporation of hairpin bases into the “repaired” strand.(b) Alternatively, a nick close to a repeat loop-out formed during transcription or replication may allow loading of MutSβ/MutSα complexes and the diversion of the normal BER process to produce an MMR-dependent expansion. MMR proteins may also act in the LP BER-based expansion processes shown in (a) to stabilize secondary structures formed by the repeats and perhaps to prevent their removal by enzymes like FEN1. XPA, CSB and RAD52 may act in an auxiliary capacity in either of these pathways via the ability to stabilize secondary structures in the case of XPA, to facilitate incision by OGG1 in the case of RAD52 [] and to increase incision or to facilitate the formation of an optimal chromatin or transcriptional state in the case of CSB (reviewed in []). Loops generated at any stage of the expansion process are susceptible to oxidative damage that could produce result in repeated “toxic oxidation cycles” that could result in multiple rounds of BER-mediated expansions [].
Paper: The Repeat Expansion Diseases: the dark side of DNA repair?. Xiao-Nan Zhao, et al. DNA Repair (Amst). ;32:96-105. PMC4522390, F1
Pathway figure: The Repeat Expansion Diseases: the dark side of DNA repair?
